Pathway figure: Fusion hallmarks: trends in cellular pathways fusions by fusion event cluster
Paper: Molecular Signatures of Fusion Proteins in Cancer. Natasha S. Latysheva, et al. ACS Pharmacol Transl Sci. 2019 Apr 12;2(2):122-133. PMC7088938, F4
Candidate Homo sapiens genes, from OCR of the figure and alias matching: RHO, NGF, IGF1R, ERBB4

Caption: Fusion hallmarks: trends in cellular pathways fusions by fusion event cluster. REACTOME gene pathway annotation was mapped onto parent proteins in fusion events and enrichment was assessed using randomization analyses. Nodes indicate pathways, and edges indicate the occurrence of a fusion between them (i.e., between two genes which participate in the pathways). Edge widths denote the number of unique fusion events associated with a specific pathway fusion, and edge colors represent enrichments, whereby enrichments are calculated as the log10 fold change between observed fusion frequencies and expected frequencies derived by randomly pairing any two human protein-coding genes 1 000 000 times (see Online Methods). Using only parent proteins as the sampling set for generating background frequencies results in highly similar results (see Figure S2). Only pathways that were fused in 10 or more different fusion events are shown.
